H2BC19P (Homo sapiens): relations recorded in PhosphoSitePlus

H2BC19P has its phosphorylation controlled by AURKB [PMID 22267324, 22617229, 24719451, 25884760, 27251275].